Type: protein
Organism: Homo sapiens

Curated causal relations that act on it:
- MARK2 (Serine/threonine-protein kinase MARK2) up-regulates [this protein] by phosphorylation at Ser227 (QRLSSAHsMSDLSGS).
  Evidence (PMID 16775013; Homo sapiens, kidney): We identified the kinase that phosphorylated rab11-fip2 as mark2/emk1/par-1balpha (mark2), and recombinant mark2 phosphorylated rab11-fip2 only on serine 227. In calcium switch assays, cells expressing rab11-fip2(s227a) showed a defect in the timely reestablishment of p120-containing junctional complexes.

Regulated entity: RAB11FIP2
Identifier: Q7L804
Protein name: Rab11 family-interacting protein 2